Organism: Mus musculus
Assembly: Heterodimer

Components:
Itga8 (Integrin alpha-8, UniProt A2ARA8), 1 copy
Itgb1 (Integrin beta-1, UniProt P09055), 1 copy

Evidence: biological system reconstruction evidence based on inference from background scientific knowledge used in manual assertion (ECO:0005547)
References: PMID 19693543, PMID 12297042

Complex: Integrin alpha8-beta1 complex
Complex Portal accession: CPX-3122
Also called: α8β1 integrin complex; alpha-8/beta-1 integrin complex

Cell adhesion, bi-directional signaling receptor which functions as a link between the extra-cellular matrix and the cytoskeleton. Functions in the genesis of kidney and probably of other organs by regulating the recruitment of mesenchymal cells into epithelial structures. Recognizes the sequence R-G-D in a wide array of ligands including Tenascin, Fibronectin, Osteopontin, Transforming growth factor beta-1, Transforming growth factor beta-3 and Vitronectin. Nephronectin is probably its functional ligand in kidney genesis. Neuronal receptor for Tenascin, it mediates cell-cell interactions and regulates neurite outgrowth of sensory and motor neurons.

Properties: Heterodimer of an alpha and a beta subunit. The alpha subunit is composed of an heavy and a light chain linked by a disulfide bond. The ligand-binding site forms in a region at the intersection of the integrin alpha-chain beta-propeller and the betaI domain, with the alpha chain being central in determining ligand specificity.

Gene Ontology: integrin-mediated signaling pathway (GO:0007229); cell-matrix adhesion (GO:0007160); kidney development (GO:0001822); alpha8-beta1 integrin complex (GO:0034678); transmembrane signaling receptor activity (GO:0004888)